Organism: Gallus gallus
Source: miRTarBase
Content: experimentally tested microRNA to target interactions; genes are those of the organism named

Repressed targets with strong evidence (2):
- IL2 (interleukin 15): Luciferase reporter assay, qRT-PCR, RNA-seq; PMID 33233727
- IL12A (interleukin 12A): Luciferase reporter assay, qRT-PCR, RNA-seq; PMID 33233727

microRNA: gga-miR-449c-5p
